Pathway figure: Two major pathways of apoptosis
Paper: Cancer Therapy Due to Apoptosis: Galectin-9. Koji Fujita, et al. Int J Mol Sci. 2017 Jan;18(1):74. PMC5297709, Figure 1
Automatic matches of the figure's words to Homo sapiens gene names (unchecked): FADD, APAF1, BAX, BCL2

Caption: Two major pathways of apoptosis. Extrinsic pathway is induced by death ligand-death receptor interaction. Oligomerized death receptors form death inducing signaling complex (DISC). DISC activates initiator pro-caspase-8/10. Intrinsic pathway is initiated by Bcl-2 family members. Pro-apoptotic proteins, Bax and Bak, lead mitochondrial outer membrane permeability (MOMP), resulting leakage of cytochrome-c from mitochondrial inter membrane space into cytosol. Thus, cytochrome-c constructs apoptosome with Apaf-1 and activates initiator pro-caspase-9. Caspase-8 in extrinsic apoptotic cascades cleaves Bid into tBid, which recruits intrinsic apoptotic response.
